A human disease entry

## Genes
* (SPH1) ANK1 (ankyrin 1)
* (SPH2) SPTB (spectrin beta, erythrocytic)
* (SPH3) SPTA1 (spectrin alpha, erythrocytic 1)
* (SPH4) SLC4A1 (solute carrier family 4 member 1 (Diego blood group))
* (SPH5) EPB42 (erythrocyte membrane protein band 4.2)

This disease is Hereditary spherocytosis.
KEGG disease H00230
Category: Hematologic disease

Hereditary spherocytosis (SPH) is a heterogeneous group of disorders characterized by rounded red cells and chronic hemolysis.

## Classification
* Human diseases in ICD-11 classification > 03 Diseases of the blood or blood-forming organs > Anaemias or other erythrocyte disorders > Haemolytic anaemias > Congenital haemolytic anaemia > 3A10  Hereditary haemolytic anaemia

## Cross-references
* ICD-11: 3A10.Y
* MeSH: D013103
* OMIM: 182900 616649 270970 612653 612690

## References
* Bolton-Maggs PH et al. Guidelines for the diagnosis and management of hereditary spherocytosis. Br J Haematol 126:455-74 (2004) doi:10.1111/j.1365-2141.2004.05052.x
* Eber S and Lux SE. Hereditary spherocytosis--defects in proteins that connect the membrane skeleton to the lipid bilayer. Semin Hematol 41:118-41 (2004) doi:10.1053/j.seminhematol.2004.01.002
* Eber SW et al. Ankyrin-1 mutations are a major cause of dominant and recessive hereditary spherocytosis. Nat Genet 13:214-8 (1996) PMID:8640229 [ANK1]
* Maciag M et al. Novel beta-spectrin mutations in hereditary spherocytosis associated with decreased levels of mRNA. Br J Haematol 146:326-32 (2009) PMID:19538529 [SPTB]
* Boivin P et al. Spectrin alpha IIa variant in dominant and non-dominant spherocytosis. Hum Genet 92:153-6 (1993) PMID:8370581 [SPTA1]
* Dhermy D et al. Heterogenous band 3 deficiency in hereditary spherocytosis related to different band 3 gene defects. Br J Haematol 98:32-40 (1997) PMID:9233560 [SLC4A1]
* Ideguchi H et al. A genetic defect of erythrocyte band 4.2 protein associated with hereditary spherocytosis. Br J Haematol 74:347-53 (1990) PMID:2139792 [EPB42]
